Organism: Plasmodium falciparum 3D7
Source: Malaria Parasite Metabolic Pathways (MPMP)

Proteins in the map:
- ClpS (EC 3.4.21.92): PF3D7_1320100 (ATP-dependent Clp protease adaptor protein ClpS, putative)
- UBR-box: PF3D7_1233600 (asparagine and aspartate rich protein 1)

This is the pathway N-end rule is highly regulated protein degradation pathway

Category: Genetic Information Processing > Translation
